Automatic matches of the figure's words to Homo sapiens gene names (unchecked): ADAM10, ATG16L1, ATG12, ATG5, MLKL

Caption: In the first example, Listeriolysin O (LLO) produced by Listeria monocytogenes mediates pore formation in the plasma membrane that facilitates cell-to-cell spread of the bacterium. The ATG16L1 complex restricts this spread by promoting plasma membrane repair through an autophagy-independent mechanism involving the exocytosis of lysosomes that confines the damage to surface blebs. In the second example, α-toxin secreted by Staphylococcus aureus binds ADAM10 on the surface of target cells such as the endothelium leading to cell death. The ATG16L1 complex downregulates ADAM10 levels, limiting the availability of the receptor for α-toxin binding and promotes cell survival. In the third example, TNFα produced by immune cells in the gut in response to murine norovirus (MNV) infection is tolerated by intestinal epithelial cells when autophagy is intact. However, upon the disruption of the ATG16L1 complex and inhibition of mitophagy, the accumulation of reactive oxygen species (ROS) licenses signaling through RIPK1 and RIPK3 downstream of the TNFα receptor (TNFR) resulting in the activation of MLKL, the pore-forming executioner molecule of the necroptosis pathway of programmed cell death.
Paper: Autophagy and microbial pathogenesis. Matthew D. Keller, et al. Cell Death Differ. 2020 Mar;27(3):872-886. PMC7205878, F2
Pathway figure: Autophagy and microbial pathogenesis
